# KCNA3
Organism: Homo sapiens
Identifier: P22001
Protein name: Potassium voltage-gated channel subfamily A member 3

Regulation collected from pathway and interaction resources:
NTRK2 (BDNF/NT-3 growth factors receptor) inhibits KCNA3 [PhosphoSite, SIGNOR, iPTMnet, phosphoELM; PMID 11812778, 19166614, 26655221]
IL16 (Pro-interleukin-16) acts on KCNA3 [CellTalkDB, Cellinker, EMBRACE, Fantom5, HPRD, Ramilowski2015, iTALK; PMID 10479680]
SRC (Proto-oncogene tyrosine-protein kinase Src) activates KCNA3 [PhosphoSite, SIGNOR, iPTMnet, phosphoELM; PMID 11812778]
E2F1 (Transcription factor E2F1) induces transcription of KCNA3 [HTRI, HTRIdb, DoRothEA confidence D; PMID 12629508]
FOXP3 (Forkhead box protein P3) regulates transcription of KCNA3 [HTRIdb; PMID 20554955]
NR3C1 (Glucocorticoid receptor) represses transcription of KCNA3 [ExTRI, NTNU.Curated; PMID 24013726]
Phosphorylation at Tyr135 by SRC [KEA, phosphoELM; PMID 11812778]
Phosphorylation at Tyr161 by NTRK2 [PhosphoSite, SIGNOR; PMID 19166614]
Phosphorylation at Tyr162 by NTRK2 [PhosphoSite, SIGNOR; PMID 19166614]
Phosphorylation at Tyr163 by NTRK2 [PhosphoSite, SIGNOR; PMID 19166614]
Phosphorylation at Tyr187 by SRC [KEA, PhosphoSite, SIGNOR, phosphoELM; PMID 11812778]
Phosphorylation at Tyr447 by SRC [KEA, phosphoELM; PMID 11812778]
Phosphorylation at Tyr499 by SRC [KEA, PhosphoSite, SIGNOR, phosphoELM; PMID 11812778]; NTRK2 [PhosphoSite, phosphoELM]
Binding partners, no direction known: BAX [HINT, HPRD; PMID 18818304, 20114030]; CAV1 [HINT, Lit-BM-17; PMID 26931497, 34196606, 18218624]; DLG1 [HINT, HPRD, SPIKE; PMID 7477295, 9341123]; DLG4 [BioGRID, HINT, HPRD, LMPID; PMID 17854350, 21726550, 12435606, 8938729]; DOLK [HINT, HuRI, IntAct; PMID 26871637, 32296183]

Intercellular roles and location: cell surface, intracellular, ion channel, plasma membrane, plasma membrane transmembrane, transmembrane, transporter
NetPath pathways: Brain-derived neurotrophic factor (BDNF)